Ortholog: type III secretion control protein HpaP
KEGG ortholog K18381
Symbol: hpaC

Modules
- Xanthomonas spp. pathogenicity signature, T3SS and effectors (M00660)
